Reaction: an N-terminal L-alanyl-[S18 protein of 30S ribosome] (MNXM1089825) + acetyl-CoA (MNXM1104266) = N-terminal N(alpha)-acetyl-L-alanine residue (MNXM145777) + CoA (MNXM727276)
Not balanced or not checked.
Compounds:
- an N-terminal L-alanyl-[S18 protein of 30S ribosome] (MNXM1089825; metacycM:S18-N-terminal-L-alanine), C3H7NO*, charge 1, SMILES [*]C(=O)[C@H](C)[NH3+]
- acetyl-CoA (MNXM1104266; chebi:57288), C23H34N7O17P3S, charge -4, SMILES CC(=O)SCCNC(=O)CCNC(=O)[C@H](O)C(C)(C)COP(=O)([O-])OP(=O)([O-])OC[C@H]1O[C@@H](N2C=NC3=C2N=CN=C3N)[C@H](O)[C@@H]1OP(=O)([O-])[O-]
- N-terminal N(alpha)-acetyl-L-alanine residue (MNXM145777; chebi:83683), C5H8NO2*, charge 0, SMILES [*]C(=O)[C@H](C)NC(C)=O
- CoA (MNXM727276; chebi:57287), C21H32N7O16P3S, charge -4, SMILES CC(C)(COP(=O)([O-])OP(=O)([O-])OC[C@H]1O[C@@H](N2C=NC3=C2N=CN=C3N)[C@H](O)[C@@H]1OP(=O)([O-])[O-])[C@@H](O)C(=O)NCCC(=O)NCCS

The same reaction in each source database:
- MetaCyc: acetyl-CoA + an N-terminal L-alanyl-[S18 protein of 30S ribosome] => an N-terminal N-acetyl-L-alanyl-[S18 protein of 30S ribosome] + coenzyme A + H+

Names: [ribosomal protein bS18]-alanine N-acetyltransferase
EC numbers: 2.3.1.266 ([ribosomal protein bS18]-alanine N-acetyltransferase)
Source identifiers: MetaCyc 2.3.1.128-RXN
MetaNetX MNXR148654
